benzyloxycarbonyl-isoleucyl-glutamyl-threonyl-aspartic acid fluoromethyl ketone
Mus musculus, Comparative Toxicogenomics Database, MeSH C403753

Benzyloxycarbonyl-isoleucyl-glutamyl-threonyl-aspartic acid fluoromethyl ketone results in decreased activity of protein:
- Casp8 (PMID 20671745)

Interactions in context:
- benzyloxycarbonyl-isoleucyl-glutamyl-threonyl-aspartic acid fluoromethyl ketone inhibits the reaction [Cadmium Chloride results in increased activity of CASP3 protein] (PMID 16728380)
- benzyloxycarbonyl-isoleucyl-glutamyl-threonyl-aspartic acid fluoromethyl ketone inhibits the reaction [Cadmium results in increased activity of CASP3 protein] (PMID 16728380)
- benzyloxycarbonyl-isoleucyl-glutamyl-threonyl-aspartic acid fluoromethyl ketone inhibits the reaction [Paraoxon results in increased cleavage of and results in increased activity of CASP8 protein] (PMID 12831782)
- [benzyloxycarbonyl-isoleucyl-glutamyl-threonyl-aspartic acid fluoromethyl ketone results in decreased activity of CASP8 protein] inhibits the reaction [Dexamethasone results in increased expression of TSC22D3 mRNA] (PMID 20671745)
- [benzyloxycarbonyl-isoleucyl-glutamyl-threonyl-aspartic acid fluoromethyl ketone results in decreased activity of CASP8 protein] inhibits the reaction [Dexamethasone results in increased expression of TSC22D3 protein] (PMID 20671745)
- benzyloxycarbonylleucyl-leucyl-leucine aldehyde inhibits the reaction [[benzyloxycarbonyl-isoleucyl-glutamyl-threonyl-aspartic acid fluoromethyl ketone results in decreased activity of CASP8 protein] inhibits the reaction [Dexamethasone results in increased expression of TSC22D3 protein]] (PMID 20671745)
- lactacystin inhibits the reaction [[benzyloxycarbonyl-isoleucyl-glutamyl-threonyl-aspartic acid fluoromethyl ketone results in decreased activity of CASP8 protein] inhibits the reaction [Dexamethasone results in increased expression of TSC22D3 protein]] (PMID 20671745)
- benzyloxycarbonyl-isoleucyl-glutamyl-threonyl-aspartic acid fluoromethyl ketone affects the reaction [HMOX1 gene mutant form results in increased susceptibility to sodium arsenite] (PMID 21910007)
- [benzyloxycarbonyl-isoleucyl-glutamyl-threonyl-aspartic acid fluoromethyl ketone co-treated with Dexamethasone] results in increased ubiquitination of TSC22D3 protein (PMID 20671745)
- benzyloxycarbonyl-isoleucyl-glutamyl-threonyl-aspartic acid fluoromethyl ketone inhibits the reaction [Dexamethasone promotes the reaction [TSC22D3 protein binds to UBE2I protein]] (PMID 20671745)
- benzyloxycarbonyl-isoleucyl-glutamyl-threonyl-aspartic acid fluoromethyl ketone inhibits the reaction [Dexamethasone results in increased sumoylation of TSC22D3 protein] (PMID 20671745)

Effects on cell and tissue processes:
- benzyloxycarbonyl-isoleucyl-glutamyl-threonyl-aspartic acid fluoromethyl ketone inhibits the reaction [[Acetaminophen co-treated with TNF protein] results in increased apoptotic DNA fragmentation], in Hepatocytes, Cells, Cultured (PMID 12085349)
- benzyloxycarbonyl-isoleucyl-glutamyl-threonyl-aspartic acid fluoromethyl ketone inhibits the reaction [[Acetaminophen co-treated with TNF protein] results in increased apoptotic process], in Hepatocytes, Cells, Cultured (PMID 12085349)
- benzyloxycarbonyl-isoleucyl-glutamyl-threonyl-aspartic acid fluoromethyl ketone inhibits the reaction [enniatins results in increased positive regulation of apoptotic DNA fragmentation], in Blastocyst (PMID 30259633)
